Organism: Homo sapiens

Regulation collected from pathway and interaction resources:
- E2F4 (Transcription factor E2F4) regulates transcription of [this gene product] [HTRIdb; PMID 17531812]

Intercellular roles and location: cell surface, cell surface enzyme, cell surface peptidase, extracellular, intracellular, plasma membrane, secreted, transmembrane

Target: TMPRSS13
Identifier: Q9BYE2
Protein name: Transmembrane protease serine 13